Milnacipran
KEGG drug group DG00960

Class
* Neuropsychiatric agent
* DG01658  Serotonin and norepinephrine reuptake inhibitor (SNRI)

Members
* D08222  Milnacipran (INN)
* D01107  Milnacipran hydrochloride (JAN/USAN)  <JP/US>

Comment
* ATC code: N06AX17
